(Gal)2(GlcNAc)4(LFuc)1(Man)3(Asn)1 (cpd21514) in ModelSEED biochemistry

KEGG G00017

Formed in:
- 2 UDP-galactose + (GlcNAc)4(LFuc)1(Man)3(Asn)1 <=> 2 UDP + (Gal)2(GlcNAc)4(LFuc)1(Man)3(Asn)1 (rxn39579)
Consumed in:
- 2 CMP-N-acetylneuraminate + (Gal)2(GlcNAc)4(LFuc)1(Man)3(Asn)1 <=> 2 CMP + DS 3 (rxn39580)